EC 3.6.1.6: nucleoside diphosphate phosphatase (BRENDA) (part 1 of 3)
Reaction: a nucleoside diphosphate + H2O = a nucleoside phosphate + phosphate
Class: Hydrolases > Acting on acid anhydrides > In phosphorus-containing anhydrides
Synonyms: More, GDPase, guanosine diphosphatase, UDPase, adenosine diphosphatase, ADPase, CD39, adenosinepyrophosphatase, CDPase, guanosine 5'-diphosphatase, IDPase, inosine 5'-diphosphatase, inosine diphosphatase, NDPase, nucleoside 5'-diphosphatase, nucleoside diphosphate phosphohydrolase, nucleoside diphosphate phosphatase, thiaminpyrophosphatase, type B nucleoside diphosphatase, type L nucleoside diphosphatase, NTPDase2, NTPDase1, NTPDase3, ER-UDPase, Lysosomal apyrase-like protein of 70 kDa, NTPDase4, NTPDase5, NTPDase6, Nucleoside diphosphatase, Proto-oncogene cph, NTPDase6 (CD39L2) nucleotidase, TPPase, lumenal ecto-nucleoside di-phosphohydrolase, lumenal uridine diphosphatase, UDA-1, MIG-23, ecto-nucleotidase, ecto-ATPase, NTPDase, ectonucleoside triphosphate diphosphohydrolase, GS52, ecto-apyrase, nucleoside triphosphate diphosphohydrolase, NTPDase8, nucleoside triphosphate diphosphohydrolase 1, NTPDase1/CD39, nucleoside triphosphate diphosphohydrolase-1, E-NTPDase1, Cant1, GDA1, calcium activated nucleotidase 1, AtAPY1, AtAPY2, At3g04080, lumenal NDPase, At5g18280, GDPase/UDPase, SA1684, SA1684 protein, PAE2307, TTHA1091
KEGG pathways: Biosynthesis of secondary metabolites; Purine metabolism; Pyrimidine metabolism; Thiamine metabolism
BRENDA pathways: non-pathway related; pyrimidine metabolism
MetaCyc pathways: UTP and CTP dephosphorylation I; UTP and CTP dephosphorylation II; pyrimidine deoxyribonucleotides biosynthesis from CTP; pyrimidine deoxyribonucleotides de novo biosynthesis I; pyrimidine deoxyribonucleotides de novo biosynthesis III; pyrimidine deoxyribonucleotides de novo biosynthesis IV

Protein in Rattus norvegicus: studied in [Sano 1988, De Groot 1985, Sano 1984, Ohkubo 1982, Yang 1994, Brandan 1982, Ohkubo 1980, Kawakita 1980, Kawakita 1978, Ishibashi 1978, Shirasaka 1974]; Cant1 (Q8K4Y7) [Failer 2002]; Wistar rats [Martin-Satue 2009]; Entpd1 (P97687), Entpd8 (Q5DRK1) (Entpd1 (P97687): NTPDase1; Entpd8 (Q5DRK1): NTPDase8) [Fausther 2012]
Natural substrates and products in Rattus norvegicus: GDP + H2O -> GMP + phosphate (type L enzyme chiefly works in the degradation of nucleoside diphosphates) [Yang 1994]; the enzyme may support glycosylation reactions related to quality control in the endoplasmic reticulum [Failer 2002]; ATP + H2O -> ADP + phosphate [Martin-Satue 2009]; ADP + H2O -> AMP + phosphate [Fausther 2012]; ATP + 2 H2O -> AMP + 2 phosphate [Fausther 2012]
Substrates and products in Rattus norvegicus: ADP + H2O -> AMP + phosphate (no activity) [Sano 1988, Yang 1994]; GDP + H2O -> GMP + phosphate [Sano 1988, Ohkubo 1982, Yang 1994, Ohkubo 1980, Ishibashi 1978, Shirasaka 1974]; IDP + H2O -> IMP + phosphate [Sano 1988, Sano 1984, Ohkubo 1982, Yang 1994, Ohkubo 1980, Kawakita 1980, Kawakita 1978, Ishibashi 1978, Shirasaka 1974]; TPP + H2O -> thiamine phosphate + phosphate (is hydrolyzed twice as efficiently as nucleoside diphosphates) [Sano 1988]; UDP + H2O -> UMP + phosphate [Sano 1988, Ohkubo 1982, Yang 1994, Brandan 1982, Ohkubo 1980, Ishibashi 1978, Shirasaka 1974]; CDP + H2O -> CMP + phosphate (43% of the activity with IDP, enzyme type B. 8% of the activity with IDP, enzyme type L) [Sano 1984]; dTDP + H2O -> dTMP + phosphate (14% of the activity with IDP, type L enzyme) [Sano 1984]; GDP + H2O -> GMP + phosphate (95% of the activity with IDP, enzyme type B and enzyme type L) [Sano 1984]; TPP + H2O -> thiamine phosphate + phosphate (64% of the activity with IDP, enzyme type B. 4% of the activity with IDP, enzyme type L) [Sano 1984]; UDP + H2O -> UMP + phosphate (59% of activity with IDP, enzyme type B. 88% of the activity with IDP, enzyme type L) [Sano 1984]; ADP + H2O -> AMP + phosphate (weak activity) [Ohkubo 1982, Ishibashi 1978, Shirasaka 1974]; CDP + H2O -> CMP + phosphate (weak activity) [Ohkubo 1982, Ishibashi 1978, Shirasaka 1974]; CDP + H2O -> CMP + phosphate [Yang 1994]; TDP + H2O -> TMP + phosphate [Yang 1994]; TPP + H2O -> thiamine phosphate + phosphate [Yang 1994]; dTDP + H2O -> dTMP + phosphate (weak activity) [Shirasaka 1974]; CDP + H2O -> CMP + phosphate (hydrolyzes nucleoside 5'-diphosphates in the order: UDP, GDP, IDP, GDP) [Failer 2002]; GDP + H2O -> GMP + phosphate (hydrolyzes nucleoside 5'-diphosphates in the order: UDP, GDP, IDP, GDP) [Failer 2002]; GTP + H2O -> GDP + phosphate (weak activity) [Failer 2002]; IDP + H2O -> IMP + phosphate (hydrolyzes nucleoside 5'-diphosphates in the order: UDP, GDP, IDP, GDP) [Failer 2002]; no activity with ADP, nucleoside 5'-triphosphates are hydrolyzed to a minor extend, no hydrolysis of nucleoside 5'-monophosphates [Failer 2002]; UDP + H2O -> UMP + phosphate (hydrolyzes nucleoside 5'-diphosphates in the order: UDP, GDP, IDP, GDP) [Failer 2002]; UTP + H2O -> UDP + phosphate (weak activity) [Failer 2002]; NTPDase1 hydrolyzes ATP and ADP at a similar rate [Martin-Satue 2009]; ATP + 2 H2O -> AMP + 2 phosphate (sequential dephosphorylation of ATP to ADP and then AMP) [Fausther 2012]
Metals and ions in Rattus norvegicus: Ca2+ (in presence of Mn2+ the activity of the enzyme on the substrates is in decreasing order: GDP, TPP, IDP, UDP, CDP) [Sano 1988]; Cd2+ (Cd2+ can partially replace Mn2+, 16%, for TPPase activity. For GDPase activity Ca2+ can be partially replaced by Cd2+, 38%) [Sano 1988]; Co2+ (Co2+ can partially replace Mn2+, 20%, for TPPase activity. For GDPase activity Ca2+ can be partially replaced by Co2+, 55%) [Sano 1988]; Manganese (metalloenzyme contains 0.9 mol zinc and 0.1 mol manganese per mol of 65000 Da subunit) [Sano 1988]; Mg2+ (in presence of Mn2+ the activity of the enzyme on the substrates is in decreasing order: GDP, IDP, TPP, UDP, CDP) [Sano 1988]; Mn2+ (in presence of Mn2+ the activity of the enzyme on the substrates is in decreasing order: TPP, IDP, GDP, UDP, CDP, dTDP) [Sano 1988]; Zinc (metalloenzyme contains 0.9 mol zinc and 0.1 mol manganese per mol of 65000 Da subunit) [Sano 1988]; Zn2+ (Zn2+ can partially replace Mn2+, 4%, for TPPase activity. For GDPase activity Ca2+ can be partially replaced by Zn2+, 23%) [Sano 1988]; Ca2+ (stimulates) [Ohkubo 1982, Ohkubo 1980]; Co2+ (activates) [Ohkubo 1982]; Mg2+ (activates) [Ohkubo 1982]; Ni2+ (activates) [Ohkubo 1982]; Zn2+ (activates) [Ohkubo 1982]; Ca2+ (can partially replace Mg2+ in activation) [Yang 1994]; Mg2+ (divalent cation required, maximum activity with Mg2+, half-maximal activity at 0.4 mM MgCl2) [Yang 1994]; Mn2+ (can partially replace Mg2+ in activation) [Yang 1994]; Ca2+ (increases hydrolysis of IDP) [Ishibashi 1978]; Mg2+ (increases hydrolysis of IDP) [Ishibashi 1978]; Mn2+ (increases hydrolysis of IDP) [Ishibashi 1978]; Ca2+ (dependent on. AT 0.5 mM UDP, maximal activity is obtained at 1 mM Ca2+, higher Ca2+ concentrations reduce catalytic activity) [Failer 2002]; insensitive to Mg2+ [Failer 2002]; Mn2+ [Martin-Satue 2009]; Ca2+ (required) [Fausther 2012]; Mg2+ (required) [Fausther 2012]
Activators (+) in Rattus norvegicus: ATP (0.2 mM, 2fold increase of activity with IDP, 10fold increase of activity with TPP, type L enzyme) [Sano 1984]; ATP (enhances hydrolysis of GDP) [Yang 1994]; ATP (0.2 mM ATP stimulates free enzyme 2.6fold when IDP is used as substrate, immobilized enzyme on CNBr-activated Sepharose is activated almost to the same degree, the immobilized enzyme on the 3-O-pyridoxal 5'-phosphate-Sepharose is less sensitive to ATP) [Kawakita 1980]; ATP (activates, no stimulation of the reaction which is activated by pyridoxal 5'-phosphate) [Kawakita 1978]; pyridoxal 5'-phosphate (activation due to Schiff base formation with epsilon-amino groups of Lys residues of the enzyme, Km: 0.0052 mM, no further stimulation of the reaction which is maximally activated by pyridoxal 5'-phosphate) [Kawakita 1978]; ATP (activates microsomal enzyme and enzyme form B1 from mitochondria) [Shirasaka 1974]
Inhibitors (-) in Rattus norvegicus: ADP (1 mM, 27% inhibition of thiamin-diphosphatase activity, competitive) [Sano 1988]; AMP (slight competitive inhibition of thiamin-diphosphatase activity) [Sano 1988]; ATP (slight competitive inhibition of thiamin-diphosphatase activity) [Sano 1988]; chlorpromazine (1 mM, 15% inhibition) [Sano 1988]; diphosphate (complete inhibition at 1 mM, 61% inhibition at 0.06 mM) [Sano 1988]; F- (100 mM KF, 33% inhibition) [Sano 1988]; IMP (slight competitive inhibition of thiamin-diphosphatase activity) [Sano 1988]; NEM (1 mM, 16% inhibition) [Sano 1988]; Promethazine (1 mM, 15% inhibition) [Sano 1988]; pyridoxal 5'-phosphate (1 mM, 43% inhibition of thiamin-diphosphatase activity, competitive) [Sano 1988]; AMP (0.07 mM, , 50% inhibition, type B enzyme) [Sano 1984]; ATP [Sano 1984]; EDTA [Ohkubo 1982, Failer 2002]; diphosphate (0.5 mM, 50% inhibition) [Yang 1994]; F- (50 mM NaF, more than 80% inhibition) [Yang 1994]; 1,10-phenanthroline (2 mM, 66% inhibition) [Ohkubo 1980]; 2,2'-bipyridyl (2 mM, 64% inhibition) [Ohkubo 1980]; EDTA (0.1 mM, complete inhibition) [Ohkubo 1980]; ATP (inhibits enzyme form A and B2 from mitochondria) [Shirasaka 1974]
Ki in Rattus norvegicus: 0.5 mM for diphosphate [Yang 1994]
KM in Rattus norvegicus: 0.4 mM for GDP (in presence of Mn2+) [Sano 1988]; 0.54 mM for IDP (in presence of Mn2+) [Sano 1988]; 0.66 mM for thiamine diphosphate (in presence of Mn2+) [Sano 1988]; 1.06 mM for UDP (in presence of Mn2+) [Sano 1988]; 1.2 mM for GDP [Yang 1994]; 1.4 mM for UDP [Yang 1994]; 1.7 mM for IDP [Yang 1994]; 2.5 mM for UDP [Ohkubo 1980]; 3.5 mM for IDP [Ohkubo 1980]; 4 mM for GDP [Ohkubo 1980]; 0.48 mM for IDP (native enzyme in presence of ATP) [Kawakita 1978]; 2.94 mM for IDP (native enzyme in absesence of ATP) [Kawakita 1978]; 8.3-10 mM for UDP [Ishibashi 1978]; 0.216 mM for UDP (pH 7) [Failer 2002]
Specific activity in Rattus norvegicus: 2.43 µmol/min/mg [Sano 1988]; 348.4 µmol/min/mg [Yang 1994]; 358.1 µmol/min/mg [Kawakita 1978]; 36.9 µmol/min/mg [Ishibashi 1978]
Function in Rattus norvegicus: metabolism (plasma membrane-bound NTPDases, namely NTPDase1/CD39, NTPDase2/CD39L1, and NTPDase8, represent the major liver ectonucleotidase activities) [Fausther 2012]
Localisation in Rattus norvegicus: microsome [Sano 1988, De Groot 1985, Ohkubo 1980, Kawakita 1980, Kawakita 1978, Shirasaka 1974]; Golgi vesicle (at the lumen side of the membrane) [Brandan 1982]; cytosol [Ishibashi 1978]; mitochondrion [Shirasaka 1974]; endoplasmic reticulum (associated with) [Failer 2002]; pre-Golgi intermediate (associated with) [Failer 2002]; Golgi apparatus (Golgi-phase acrosome, NTPDase6) [Martin-Satue 2009]; subcellular localization of isozymes, overview [Martin-Satue 2009]; plasma membrane (bound) [Martin-Satue 2009]; plasma membrane [Fausther 2012]
Source tissue in Rattus norvegicus: brain [Sano 1988, Yang 1994, Failer 2002]; liver [De Groot 1985, Ohkubo 1982, Brandan 1982, Ohkubo 1980, Kawakita 1980, Kawakita 1978, Ishibashi 1978, Shirasaka 1974]; brain (enzyme type L and enzyme type B) [Sano 1984]; hepatoma ascites cell (ascites hepatoma AH-66 cells) [Ohkubo 1982]; blood vessel (oviductal and uterine, endothelium, NTPDase1 is located especially in the lamina propria mucosae and uterine blood vessel endothelium) [Martin-Satue 2009]; connective tissue (NTPDase3) [Martin-Satue 2009]; epididymis (epithelium, NTPDase1) [Martin-Satue 2009]; epithelium (NTPDase1 in epididymal, NTPDase3 in secretory) [Martin-Satue 2009]; macrophage (interstitial, NTPDase1) [Martin-Satue 2009]; tissue localization of isozymes, overview [Martin-Satue 2009]; ovarian granulosa cell (NTPDase1) [Martin-Satue 2009]; oviduct [Martin-Satue 2009]; prostate (parenchyma, NTPDase1 and NTPDase2, the latter in association with connective tissue. NTPDase3 is located in the apical pole of the epithelial cells lining the lumen of the secretory portion of the prostate gland) [Martin-Satue 2009]; Sertoli cell (NTPDase1) [Martin-Satue 2009]; smooth muscle (of tunica muscularis and blood vessels of the muscular layer of oviductal serosa, NTPDase1) [Martin-Satue 2009]; spermatid (round, NTPDase6) [Martin-Satue 2009]; testis (NTPDase1) [Martin-Satue 2009]; vascular endothelial cell [Martin-Satue 2009, Fausther 2012]; bile canaliculus [Fausther 2012]; fibroblast [Fausther 2012]; hepatocyte (restricted to the canalicular membrane domain of hepatocytes) [Fausther 2012]; liver (expression of isozymes NTPDase1, -2, and -8 in distinct liver compartments in normal and fibrotic rat liver) [Fausther 2012]; enzyme tissue localization by in situ immunohistochemistry, overview [Fausther 2012]; smooth muscle cell [Fausther 2012]
Post-translational modification in Rattus norvegicus: glycoprotein (contains 9% carbohydrate) [Ohkubo 1980]; glycoprotein [Ishibashi 1978]
Variants in Rattus norvegicus: NTPDase activities are increased in Entpd1-deficient mice [Martin-Satue 2009]
Subunits in Rattus norvegicus: monomer (1 * 75000, SDS-PAGE) [Sano 1988]; dimer (2 * 67000, SDS-PAGE) [Ohkubo 1982]; monomer (1 * 45000, L-type enzyme, SDS-PAGE) [Yang 1994]; dimer (2 * 65000, SDS-PAGE) [Ohkubo 1980]; dimer (2 * 63000, SDS-PAGE) [Kawakita 1978]; tetramer (4 * 30000, SDS-PAGE) [Ishibashi 1978]; x * 45700, calculation from nucleotide sequence [Failer 2002]
Molecular weight in Rattus norvegicus: 75000 Da (1 * 75000, SDS-PAGE) [Sano 1988]; 60000 Da (enzyme form B, gel filtration) [Sano 1984]; 140000 Da (type L enzyme, gel filtration) [Sano 1984]; 67000 Da (2 * 67000, SDS-PAGE) [Ohkubo 1982]; 140000 Da (gel filtration) [Ohkubo 1982]; 45000 Da (gel filtration) [Yang 1994]; 65000 Da (2 * 65000, SDS-PAGE) [Ohkubo 1980]; 130000 Da (gel filtration) [Ohkubo 1980, Kawakita 1978]; 63000 Da (2 * 63000, SDS-PAGE) [Kawakita 1978]; 30000 Da (4 * 30000, SDS-PAGE) [Ishibashi 1978]; 120000 Da (gel filtration) [Ishibashi 1978]; 52000 Da (enzyme form A and B2, gel filtration) [Shirasaka 1974]; 140000 Da (enzyme form B1, gel filtration) [Shirasaka 1974]; 45700 Da (x * 45700, calculation from nucleotide sequence) [Failer 2002]
pH optimum in Rattus norvegicus: 6.5 (hydrolysis of GDP in presence of Mg2+, TTPase activity in presence of Mg2+) [Sano 1988]; 7 (GDPase activity in presence of Mn2+ and Ca2+) [Sano 1988]; 7.4 (hydrolysis of thiamin-diphosphate in presence of Mn2+) [Sano 1988]; 8-8.5 (TTPase activity in presence of Ca2+) [Sano 1988]; 6 (hydrolysis of IDP and TPP, enzyme type B) [Sano 1984]; 6.5 (hydrolysis of IDP, enzyme type L) [Sano 1984]; 9 (TPPase activity, enzyme type L) [Sano 1984]; 6-9 (hydrolysis of GDP) [Yang 1994]; 7.5-8 [Yang 1994]; 9 (hydrolysis of TPP) [Yang 1994]; 7.5 [Ohkubo 1980]; 6.5-7.5 [Failer 2002]; 7.6 (assay at) [Martin-Satue 2009]; 7.4 (assay at) [Fausther 2012]
pH range in Rattus norvegicus: 6-8 (pH 6.0: about 80% of maximal activity, pH 8.0: about 70% of maximal activity) [Failer 2002]
Temperature optimum in Rattus norvegicus: 38 °C (free enzyme) [Kawakita 1980]; 50 °C (immobilized enzyme) [Kawakita 1980]; 37 °C (assay at) [Martin-Satue 2009, Fausther 2012]
pH stability in Rattus norvegicus: 5 (10 min, about 40% loss of activity of the native enzyme, about 30% loss of activity of the enzyme after treatment with pyridoxal phosphate and reduction with NaBH4) [Kawakita 1978]; 6 (10 min, native enzyme and enzyme after treatment with pyridoxal phosphate and reduction with NaBH4, stable) [Kawakita 1978]; 9 (10 min, about 25% loss of activity of the native enzyme, about 5% loss of activity of the enzyme after treatment with pyridoxal phosphate and reduction with NaBH4) [Kawakita 1978]
Thermal stability in Rattus norvegicus: 40 °C (about 70% loss of activity after 30 min) [Ohkubo 1982]; 50 °C (about 70% loss of activity after 2 min, about 85% loss of activity after 5 min) [Ohkubo 1982]; 50 °C (5 min, immobilized enzyme is stable, free enzyme loses about 90% of its activity) [Kawakita 1980]; 55 °C (5 min, about 50% loss of activity of the immobilized enzyme, complete loss of activity of the free enzyme) [Kawakita 1980]; 45 °C (pH 7.4, 50 mM triethanolamine hydrochloride, about 80% loss of activity after 16 min, inactivation is decreased by 2 mM pyridoxal phosphate) [Kawakita 1978]
Stability in Rattus norvegicus: high resiststance against lipid peroxidation [De Groot 1985]
Storage in Rattus norvegicus: -70°C, stable for several weeks [Ishibashi 1978]; -18°C, stable for several months [Shirasaka 1974]
Cloning in Rattus norvegicus: expression of NTPDase1, NTPDase2, and NTPDase3 in COS-7 cells [Martin-Satue 2009]
Purification in Rattus norvegicus: type L isoenzyme [Yang 1994]; affinity purification [Ishibashi 1978]; mitochondrial enzyme form A, B1 and B2 [Shirasaka 1974]
Application in Rattus norvegicus: analysis (because of its resistance against lipid peroxidation nucleoside diphosphatase is a well-suited intrinsic parameter to estimate this effect of lipid peroxidation on the microsomal membrane) [De Groot 1985]
Names used in Rattus norvegicus: CD39 [Martin-Satue 2009, Fausther 2012]; ectonucleoside triphosphate diphosphohydrolase [Martin-Satue 2009]; the enzyme belongs to the ectonucleoside triphosphate diphosphohydrolase, E-NTPDase, family [Martin-Satue 2009]; NTPDase1 [Martin-Satue 2009, Fausther 2012]; NTPDase2 [Martin-Satue 2009]; NTPDase3 [Martin-Satue 2009]; NTPDase6 [Martin-Satue 2009]; NTPDase8 [Martin-Satue 2009, Fausther 2012]; ADPase [Fausther 2012]; NTPDase1/CD39 [Fausther 2012]; nucleoside triphosphate diphosphohydrolase [Fausther 2012]

Protein in Mus musculus: C57BL/6 mice [Martin-Satue 2009]; studied in [Levesque 2010, Lavoie 2011, Kauffenstein 2010]; Cant1 (Q8VCF1) [Paganini 2018]
Natural substrates and products in Mus musculus: ATP + H2O -> ADP + phosphate [Martin-Satue 2009]; ADP + H2O -> AMP + phosphate [Kauffenstein 2010]; ATP + 2 H2O -> AMP + 2 phosphate [Kauffenstein 2010]; the enzyme specifically binds to P2Y1 and P2Y2 receptors [Kauffenstein 2010]; UTP + H2O -> UDP + phosphate [Kauffenstein 2010]; UDP + H2O -> UMP + phosphate + H+ [Paganini 2018]
Substrates and products in Mus musculus: NTPDase1 hydrolyzes ATP and ADP at a similar rate [Martin-Satue 2009]; ADP + H2O -> AMP + phosphate [Levesque 2010]; ATP + H2O -> ADP + phosphate [Levesque 2010]; UDP + H2O -> UMP + phosphate + H+ [Paganini 2018]
Metals and ions in Mus musculus: Mn2+ [Martin-Satue 2009]; Mn2+ (required) [Kauffenstein 2010]; Ca2+ activates [Paganini 2018]
Inhibitors (-) in Mus musculus: EDTA [Kauffenstein 2010]
Function in Mus musculus: malfunction (macrophages isolated from NTPDase1-null mice are devoid of all ADPase and most ATPase activities when compared with wild type macrophages. NTPDase1-null macrophages exposed to millimolar concentrations of ATP are more susceptible to cell death, release more interleukin-1beta and interleukin-18 after TLR2 or TLR4 priming, and incorporate the fluorescent dye Yo-Pro-1 more efficiently (suggestive of increased pore formation) than wild type cells) [Levesque 2010]; physiological function (NTPDase1 is the dominant ectonucleotidase responsible for the hydrolysis of ATP and ADP at the surface of mouse primary macrophages. NTPDase1 regulates P2X7-dependent responses in peritoneal macrophages) [Levesque 2010]; malfunction (the mean glial Ca2+ response to ATP was significantly larger in the presence of an NTPDase inhibitor) [Lavoie 2011]; physiological function (functional roles of NTPDase3 in association with NTPDase2 and ecto-5'-nucleotidase, in epithelial functions such as secretion and in enteric neurotransmission) [Lavoie 2011]; malfunction (nucleotide hydrolysis is impaired in the wall of Entpd1-/- vessels compared with Entpd1+/+ aortas, which display significant ADPase and ATPase activity) [Kauffenstein 2010]; uracil nucleotides induce a strong contractile response in Entpd1-/- denuded aortic rings, ATP and ADP do not display constrictor effect at concentrations below 0.03 mM [Kauffenstein 2010]; physiological function (NTPDase1 controls endothelial P2Y receptor-dependent relaxation, regulating both agonist level and P2 receptor reactivity. NTPDase1 differentially influences UTP and ATP responses in vivo) [Kauffenstein 2010]; malfunction enzyme knock-out mice recapitulate the desbuquois dysplasia type 1 phenotype [Paganini 2018]; physiological function the enzyme is critical for glycosaminoglycan biosynthesis in cartilage and endochondral ossification [Paganini 2018]
Localisation in Mus musculus: Golgi apparatus (Golgi-phase acrosome, NTPDase6) [Martin-Satue 2009]; subcellular localization of isozymes, overview [Martin-Satue 2009]; plasma membrane (bound) [Martin-Satue 2009]; endoplasmic reticulum [Paganini 2018]; Golgi apparatus [Paganini 2018]
Source tissue in Mus musculus: blood vessel (oviductal and uterine, endothelium, NTPDase1 is located especially in the lamina propria mucosae and uterine blood vessel endothelium) [Martin-Satue 2009]; connective tissue (NTPDase3) [Martin-Satue 2009]; epididymis (epithelium, NTPDase1) [Martin-Satue 2009]; epithelium (NTPDase1 in epididymal, NTPDase3 in secretory) [Martin-Satue 2009]; macrophage (interstitial, NTPDase1) [Martin-Satue 2009]; tissue localization of isozymes, overview [Martin-Satue 2009]; ovarian granulosa cell (NTPDase1) [Martin-Satue 2009]; oviduct [Martin-Satue 2009]; prostate (parenchyma, NTPDase1 and NTPDase2, the latter in association with connective tissue. NTPDase3 is located in the apical pole of the epithelial cells lining the lumen of the secretory portion of the prostate gland) [Martin-Satue 2009]; Sertoli cell (NTPDase1) [Martin-Satue 2009]; smooth muscle (of tunica muscularis and blood vessels of the muscular layer of oviductal serosa, NTPDase1) [Martin-Satue 2009]; spermatid (round, NTPDase6) [Martin-Satue 2009]; testis (NTPDase1) [Martin-Satue 2009]; vascular endothelial cell [Martin-Satue 2009]; macrophage [Levesque 2010]; epithelial cell [Lavoie 2011]; esophagus (while all cell layers of the esophagus express NTPDase3, NTPDase3 localization in the forestomach is limited to the basal cell layer) [Lavoie 2011]; gastrointestinal tract (NTPDase3 in cells from the stratified esophageal and forestomach epithelia, and in some enteroendocrine cells of the gastric antrum. NTPDase3 and -2 are coexpressed within the myenteric and submucosal plexuses, as well as in the nerve terminals of the smooth muscle layer and mucosa) [Lavoie 2011]; specific localization of NTPDase3 in the digestive system, by semiquantitative RT-PCR, immunohistochemistry, and in situ activity assay, detailed overview [Lavoie 2011]; pancreas [Lavoie 2011]; pancreatic acinar cell [Lavoie 2011]; parotid gland (serous acinar cells of parotid glands) [Lavoie 2011]; salivary gland (NTPDase3 in epithelial cells in serous acini of salivary glands and mucous acini and duct cells of sublingual salivary glands) [Lavoie 2011]; adventitia (NTPDase1 and NTPDase2) [Kauffenstein 2010]; aorta [Kauffenstein 2010]; endothelial cell [Kauffenstein 2010]; liver (endothelium and hepatic central vein) [Kauffenstein 2010]; vascular system [Kauffenstein 2010]; chondrocyte [Paganini 2018]
Variants in Mus musculus: NTPDase activities are increased in Entpd1-deficient mice [Martin-Satue 2009]; generation of E-NTPDase1 knock-out mice [Kauffenstein 2010]; R302H inactive [Paganini 2018]
pH optimum in Mus musculus: 7.6 (assay at) [Martin-Satue 2009]; 7.4 (assay at) [Lavoie 2011, Kauffenstein 2010]
Temperature optimum in Mus musculus: 37 °C (assay at) [Martin-Satue 2009, Kauffenstein 2010]; 25 °C (assay at) [Lavoie 2011]
Cloning in Mus musculus: expression of NTPDase1, NTPDase2, and NTPDase3 in COS-7 cells [Martin-Satue 2009]
Names used in Mus musculus: CD39 [Martin-Satue 2009, Levesque 2010]; ectonucleoside triphosphate diphosphohydrolase [Martin-Satue 2009]; the enzyme belongs to the ectonucleoside triphosphate diphosphohydrolase, E-NTPDase, family [Martin-Satue 2009]; NTPDase1 [Martin-Satue 2009, Levesque 2010, Kauffenstein 2010]; NTPDase2 [Martin-Satue 2009]; NTPDase3 [Martin-Satue 2009, Lavoie 2011]; NTPDase6 [Martin-Satue 2009]; NTPDase8 [Martin-Satue 2009]; nucleoside triphosphate diphosphohydrolase 1 [Levesque 2010]; ecto-ATPase [Lavoie 2011]; E-NTPDase1 [Kauffenstein 2010]; ecto-nucleotidase [Kauffenstein 2010]; nucleoside triphosphate diphosphohydrolase-1 [Kauffenstein 2010]; calcium activated nucleotidase 1 [Paganini 2018]; Cant1 [Paganini 2018]

Protein in Staphylococcus aureus: SA1684 (Q7A4T2) [Imae 2016]
Natural substrates and products in Staphylococcus aureus: GDP + H2O -> GMP + phosphate [Imae 2016]; UDP + H2O -> UMP + phosphate [Imae 2016]
Substrates and products in Staphylococcus aureus: ADP + H2O -> AMP + phosphate (high activity) [Imae 2016]; CDP + H2O -> CMP + phosphate (moderate activity) [Imae 2016]; dADP + H2O -> dAMP + phosphate (low activity) [Imae 2016]; dCDP + H2O -> dCMP + phosphate (low activity) [Imae 2016]; dGDP + H2O -> dGMP + phosphate (low activity) [Imae 2016]; GDP + H2O -> GMP + phosphate (moderate activity) [Imae 2016]; IDP + H2O -> IMP + phosphate (low activity) [Imae 2016]; purified SA1684 protein has Mn2+- or Co2+-dependent hydrolyzing activity against nucleoside diphosphates. The enzyme shows or poor activity with NTPS or NMPs, substrate specificity, overview [Imae 2016]; TDP + H2O -> TMP + phosphate (moderate activity) [Imae 2016]; UDP + H2O -> UMP + phosphate (best substrate) [Imae 2016]
Metals and ions in Staphylococcus aureus: Co2+ (dependent on) [Imae 2016]; Mn2+ (dependent on, activates at 0.5-12.5 mM) [Imae 2016]; no or very poor activation by Cu2+, Ni2+, Zn2+, Mg2+, and Ca2+ at 0.5 mM [Imae 2016]
Inhibitors (-) in Staphylococcus aureus: GDP (substrate inhibition at high concentration) [Imae 2016]; GDPbetaS (a non-hydrolyzable analogue of GDP) [Imae 2016]; GTPgammaS (a non-hydrolyzable analogue of GTP) [Imae 2016]; UDP (substrate inhibition at high concentration) [Imae 2016]
KM in Staphylococcus aureus: Michaelis-Menten kinetics [Imae 2016]; 0.0963 mM for ADP (recombinant enzyme, pH 7.5, 26°C) [Imae 2016]; 0.102 mM for GDP (recombinant enzyme, pH 7.5, 26°C) [Imae 2016]; 0.203 mM for TDP (recombinant enzyme, pH 7.5, 26°C) [Imae 2016]; 0.221 mM for UDP (recombinant enzyme, pH 7.5, 26°C) [Imae 2016]; 0.303 mM for CDP (recombinant enzyme, pH 7.5, 26°C) [Imae 2016]
kcat in Staphylococcus aureus: 0.357 s-1 for GDP (recombinant enzyme, pH 7.5, 26°C) [Imae 2016]; 0.415 s-1 for ADP (recombinant enzyme, pH 7.5, 26°C) [Imae 2016]; 0.68 s-1 for TDP (recombinant enzyme, pH 7.5, 26°C) [Imae 2016]; 0.763 s-1 for CDP (recombinant enzyme, pH 7.5, 26°C) [Imae 2016]; 1.388 s-1 for UDP (recombinant enzyme, pH 7.5, 26°C) [Imae 2016]
kcat/KM in Staphylococcus aureus: 2.518 mM-1 s-1 for CDP (recombinant enzyme, pH 7.5, 26°C) [Imae 2016]; 3.35 mM-1 s-1 for TDP (recombinant enzyme, pH 7.5, 26°C) [Imae 2016]; 3.5 mM-1 s-1 for GDP (recombinant enzyme, pH 7.5, 26°C) [Imae 2016]; 4.31 mM-1 s-1 for ADP (recombinant enzyme, pH 7.5, 26°C) [Imae 2016]; 6.281 mM-1 s-1 for UDP (recombinant enzyme, pH 7.5, 26°C) [Imae 2016]
Function in Staphylococcus aureus: evolution (the SA1684 gene product carries theDUF402domain, which is found in RNA-binding proteins, and has amino acid sequence similarity with a nucleoside diphosphatase, Streptomyces coelicolor SC4828 protein) [Imae 2016]; malfunction (the SA1684-deletion mutant exhibits drastically decreased virulence in a silkworm (Bombyx mori) infection model, in which the LD50 against silkworm larvae is more than 10times that of the parent strain. The SA1684-deletion mutant also exhibits decreased exotoxin production and colony-spreading ability. Introduction of wild-type SA1684 to the SA1684-deletion mutant restores the hemolysin production, nuclease production, and the colony-spreading activity) [Imae 2016]; the amino acid residues Tyr88, Asp106, and Asp123/Glu124 of SA1684 protein are required for NDP hydrolysis and Staphylococcus aureus virulence [Imae 2016]; physiological function (RNA sequence analysis reveals thatSA1684 is required for the expression of the virulence regulatory genes agr, sarZ, and sarX, as well as metabolic genes involved in glycolysis and fermentation pathways. These findings suggest that the nucleoside diphosphatase SA1684 links metabolic pathways and virulence gene expression and plays an important role in Staphylococcus aureus virulence in silkworms. Introduction of wild-type SA1684 to the SA1684-deletion mutant restores the hemolysin production, nuclease production, and the colony-spreading activity. Enzyme SA1684 is required for hemolysin production, nuclease production, and colony spreading) [Imae 2016]
Variants in Staphylococcus aureus: D106A (site-directed mutagenesis, the mutant shows highly reduced nucleoside diphosphatase activity) [Imae 2016]; D123A/E124A (site-directed mutagenesis, the mutant shows highly reduced nucleoside diphosphatase activity) [Imae 2016]; introduction of the wild-type SA1684 gene restores the hemolysin production of the SA1684-deletion mutant, whereas none of the alanine-substituted SA1684 mutant genes restores the hemolysin production. Construction of a DELTASA1684 deletion mutant, which exhibits drastically decreased virulence in a silkworm (Bombyx mori) infection model, in which the LD50 against silkworm larvae is more than 10times that of the parent strain. The SA1684-deletion mutant also exhibits decreased exotoxin production and colony-spreading ability. Introduction of wild-type SA1684 to the SA1684-deletion mutant restores the hemolysin production, nuclease production, and the colony-spreading activity [Imae 2016]; Y88A (site-directed mutagenesis, the mutant shows highly reduced nucleoside diphosphatase activity) [Imae 2016]
Subunits in Staphylococcus aureus: x * 28000, recombinant His-tagged enzyme, SDS-PAGE [Imae 2016]
pH optimum in Staphylococcus aureus: 7.5 (assay at) [Imae 2016]
Temperature optimum in Staphylococcus aureus: 26 °C (assay at) [Imae 2016]
Cloning in Staphylococcus aureus: gene SA1684, quantitative reverse transcription-PCR analysis, recombinant expression of C-terminally His-tagged SA1684 protein in Escherichia coli strain BL21(DE3)-RIPL [Imae 2016]
Purification in Staphylococcus aureus: recombinant C-terminally His-tagged SA1684 protein from Escherichia coli strain BL21(DE3)-RIPL by nickel affinity chromatography to over 90% purity [Imae 2016]
Names used in Staphylococcus aureus: Nucleoside diphosphatase [Imae 2016]; SA1684 [Imae 2016]; SA1684 protein [Imae 2016]

References:
[Sano 1988] Sano, S.; Matsuda, Y.; Nakagawa, H. Type B nucleoside-diphosphatase of rat brain. Purification and properties of an enzyme with high thiamin pyrophosphatase activity (1988), Eur. J. Biochem., 171, 231-236.
[De Groot 1985] De Groot, H.; Noll, T.; Toelle, T. Loss of latent activity of liver microsomal membrane enzymes evoked by lipid peroxidation. Studies of nucleoside diphosphatase, glucose-6-phosphatase, and UDP glucuronyltransferase (1985), Biochim. Biophys. Acta, 815, 91-96.
[Sano 1984] Sano, S.; Matsuda, Y.; Miyamoto, S.; Nakagawa, H. Thiamine pyrophosphatase and nucleoside diphosphatase in rat brain (1984), Biochem. Biophys. Res. Commun., 118, 292-298.
[Ohkubo 1982] Ohkubo, I.; Taniguchi, N.; Mitsuyama, T.; Tsukada, Y.; Makita, A. Comparative studies on nucleoside diphosphatase of rat ascites hepatoma and rat liver: activity level, purification and properties (1982), Int. J. Biochem., 14, 1075-1081.
[Yang 1994] Yang, W.J.; Kim, K.W.; Lee, B.J. Rat brain nucleoside diphosphatase: purification and properties of type L isoenzyme (1994), Arch. Pharm. Res., 17, 256-262.
[Brandan 1982] Brandan, E.; Fleischer, B. Orientation and role of nucleosidediphosphatase and 5'-nucleotidase in Golgi vesicles from rat liver (1982), Biochemistry, 21, 4640-4645.
[Ohkubo 1980] Ohkubo, I.; Ishibashi, T.; Taniguchi, N.; Makita, A. Purification and characterization of nucleoside diphosphatase from rat-liver microsomes. Evidence for metalloenzyme and glycoprotein (1980), Eur. J. Biochem., 112, 111-118.
[Kawakita 1980] Kawakita, N.; Yamazaki, M. Immobilization of nucleoside diphosphatase at its allosteric site using immobilized derivatives of pyridoxal 5 -phosphate (1980), Arch. Biochem. Biophys., 204, 326-330.
[Kawakita 1978] Kawakita, N.; Yamazaki, M. Allosteric properties of nucleoside diphosphatase. Activation by pyridoxal 5'-phosphate and specific modification of effector binding sites (1978), Biochem. J., 17, 3546-3551.
[Ishibashi 1978] Ishibashi, T.; Gasa, S.; Ohkubo, I.; Makita, A. Affinity purification and some properties of nucleoside diphosphatase from rat liver cytosol (1978), Biochim. Biophys. Acta, 525, 265-274.
[Shirasaka 1974] Shirasaka, T.; Arima, T.; Fujii, S. Studies on mitochondrial and microsomal nucleoside diphosphatases of rat liver (1974), J. Biochem., 76, 99-106.
[Failer 2002] Failer, B.U.; Braun, N.; Zimmermann, H. Cloning, expression, and functional characterization of a Ca(2+)-dependent endoplasmic reticulum nucleoside diphosphatase (2002), J. Biol. Chem., 277, 36978-36986.
[Martin-Satue 2009] Martin-Satue, M.; Lavoie, E.G.; Pelletier, J.; Fausther, M.; Csizmadia, E.; Guckelberger, O.; Robson, S.C.; Sevigny, J. Localization of plasma membrane bound NTPDases in the murine reproductive tract (2009), Histochem. Cell Biol., 131, 615-628.
[Levesque 2010] Levesque, S.A.; Kukulski, F.; Enjyoji, K.; Robson, S.C.; Sevigny, J. NTPDase1 governs P2X7-dependent functions in murine macrophages (2010), Eur. J. Immunol., 40, 1473-1485.
[Lavoie 2011] Lavoie, E.G.; Gulbransen, B.D.; Martin-Satue, M.; Aliagas, E.; Sharkey, K.A.; Sevigny, J. Ectonucleotidases in the digestive system: focus on NTPDase3 localization (2011), Am. J. Physiol. Gastrointest. Liver Physiol., 300, G608-G620.
[Fausther 2012] Fausther, M.; Lecka, J.; Soliman, E.; Kauffenstein, G.; Pelletier, J.; Sheung, N.; Dranoff, J.; Sevigny, J. Coexpression of ecto-5'-nucleotidase/CD73 with specific NTPDases differentially regulates adenosine formation in the rat liver (2012), Am. J. Physiol. Gastrointest. Liver Physiol., 302, 447-459.
[Kauffenstein 2010] Kauffenstein, G.; Fuerstenau, C.R.; DOrleans-Juste, P.; Sevigny, J. The ecto-nucleotidase NTPDase1 differentially regulates P2Y1 and P2Y2 receptor-dependent vasorelaxation (2010), Br. J. Pharmacol., 159, 576-585.
[Paganini 2018] Paganini, C.; Monti, L.; Costantini, R.; Besio, R.; Lecci, S.; Biggiogera, M.; Tian, K.; Schwartz, J.M.; Huber, C.; Cormier-Daire, V.; Gibson, B.G.; Pirog, K.A.; Forlino, A.; Rossi, A. Calcium activated nucleotidase 1 (CANT1) is critical for glycosaminoglycan biosynthesis in cartilage and endochondral ossification (2018), Matrix Biol., 81, 70-90 .
[Imae 2016] Imae, K.; Saito, Y.; Kizaki, H.; Ryuno, H.; Mao, H.; Miyashita, A.; Suzuki, Y.; Sekimizu, K.; Kaito, C. Novel nucleoside diphosphatase contributes to Staphylococcus aureus virulence (2016), J. Biol. Chem., 291, 18608-18619 .